Type: chemical
Organism: Homo sapiens

Targets:
- [this chemical] down-regulates PSEN1 by chemical inhibition. PMID 18032377

Regulator: 4-[2-[(1R)-1-(N-(4-chlorophenyl)sulfonyl-2,5-difluoroanilino)ethyl]-5-fluorophenyl]butanoic acid
Identifier: CHEBI:94983